RHEA:53744: D-aminoacyl-tRNA deacylase (part 3 of 3)

Enzyme classification: EC 3.1.1.96, D-aminoacyl-tRNA deacylase
Equation: glycyl-tRNA(Ala) + H2O = tRNA(Ala) + glycine + H(+)
Left side:
- glycyl-tRNA(Ala): GENERIC:13640; reactive part 3'-glycyladenylyl group (CHEBI:78522)
- H2O [water]: CHEBI:15377; formula H2O, charge 0; SMILES O
Right side:
- tRNA(Ala): GENERIC:9657; reactive part AMP 3'-end residue (CHEBI:78442)
- glycine [glycine zwitterion]: CHEBI:57305; formula C2H5NO2, charge 0; SMILES [NH3+]CC(=O)[O-]
- H(+) [hydron]: CHEBI:15378; formula H, charge 1; SMILES [H+]
Reaction SMILES (left to right): *P(=O)([O-])OC[C@H]1O[C@@H](N2C=NC3=C(N)N=CN=C32)[C@H](O)[C@@H]1OC(=O)C[NH3+].[H]O[H]>>*P(=O)([O-])OC[C@H]1O[C@@H](N2C=NC3=C(N)N=CN=C32)[C@H](O)[C@@H]1O.[NH3+]CC(=O)[O-].[H+]
Status: approved, chemically balanced.
Gene Ontology function: GO:0106026 Gly-tRNA(Ala) deacylase activity

- Pseudomonas putida (strain ATCC 47054 / DSM 6125 / CFBP 8728 / NCIMB 11950 / KT2440): dtd, D-aminoacyl-tRNA deacylase (Q88D02; by sequence model)
- Pseudomonas putida (strain ATCC 700007 / DSM 6899 / JCM 31910 / BCRC 17059 / LMG 24140 / F1): dtd, D-aminoacyl-tRNA deacylase (A5WA61; by sequence model)
- Pseudomonas putida (strain GB-1): dtd, D-aminoacyl-tRNA deacylase (B0KM52; by sequence model)
- Pseudomonas putida (strain W619): dtd, D-aminoacyl-tRNA deacylase (B1J2R2; by sequence model)
- Pseudomonas savastanoi pv. phaseolicola (strain 1448A / Race 6) (Pseudomonas syringae pv. phaseolicola (strain 1448A / Race 6)): dtd, D-aminoacyl-tRNA deacylase (Q48PK8; by sequence model)
- Pseudomonas syringae pv. syringae (strain B728a): dtd, D-aminoacyl-tRNA deacylase (Q4ZZH6; by sequence model)
- Pseudomonas syringae pv. tomato (strain ATCC BAA-871 / DC3000): dtd, D-aminoacyl-tRNA deacylase (Q87UX9; by sequence model)
- Psychrobacter arcticus (strain DSM 17307 / VKM B-2377 / 273-4): dtd, D-aminoacyl-tRNA deacylase (Q4FQD6; by sequence model)
- Psychrobacter cryohalolentis (strain ATCC BAA-1226 / DSM 17306 / VKM B-2378 / K5): dtd, D-aminoacyl-tRNA deacylase (Q1Q8K9; by sequence model)
- Psychrobacter sp. (strain PRwf-1): dtd, D-aminoacyl-tRNA deacylase (A5WH93; by sequence model)
- Psychromonas ingrahamii (strain DSM 17664 / CCUG 51855 / 37): dtd, D-aminoacyl-tRNA deacylase (A1T099; by sequence model)
- Pyrobaculum aerophilum (strain ATCC 51768 / DSM 7523 / JCM 9630 / CIP 104966 / NBRC 100827 / IM2): dtdA, D-aminoacyl-tRNA deacylase (Q8ZVE0; by sequence model)
- Pyrobaculum arsenaticum (strain DSM 13514 / JCM 11321 / PZ6): dtdA, D-aminoacyl-tRNA deacylase (A4WL31; by sequence model)
- Pyrobaculum calidifontis (strain DSM 21063 / JCM 11548 / VA1): dtdA, D-aminoacyl-tRNA deacylase (A3MWS2; by sequence model)
- Pyrobaculum islandicum (strain DSM 4184 / JCM 9189 / GEO3): dtdA, D-aminoacyl-tRNA deacylase (A1RS86; by sequence model)
- Pyrobaculum neutrophilum (strain DSM 2338 / JCM 9278 / NBRC 100436 / V24Sta) (Thermoproteus neutrophilus): dtdA, D-aminoacyl-tRNA deacylase (B1Y9H2; by sequence model)
- Pyrococcus abyssi (strain GE5 / Orsay): dtdA, D-aminoacyl-tRNA deacylase (Q9V2R8; by sequence model)
- Pyrococcus furiosus (strain ATCC 43587 / DSM 3638 / JCM 8422 / Vc1): dtdA, D-aminoacyl-tRNA deacylase (P58852; by sequence model)
- Pyrococcus horikoshii (strain ATCC 700860 / DSM 12428 / JCM 9974 / NBRC 100139 / OT-3): dtdA, D-aminoacyl-tRNA deacylase (O57774; by sequence model)
- Ralstonia nicotianae (strain ATCC BAA-1114 / GMI1000) (Ralstonia solanacearum): dtd, D-aminoacyl-tRNA deacylase (Q8Y239; by sequence model)
- Rhodococcus jostii (strain RHA1): dtd, D-aminoacyl-tRNA deacylase (Q0S3F3; by sequence model)
- Rhodococcus opacus (strain B4): dtd, D-aminoacyl-tRNA deacylase (C1B035; by sequence model)
- Rhodopirellula baltica (strain DSM 10527 / NCIMB 13988 / SH1): dtd, D-aminoacyl-tRNA deacylase (Q7UFW2; by sequence model)
- Rippkaea orientalis (strain PCC 8801 / RF-1) (Cyanothece sp. (strain PCC 8801)): dtd, D-aminoacyl-tRNA deacylase (B7K3F6; by sequence model)
- Roseiflexus castenholzii (strain DSM 13941 / HLO8): dtd, D-aminoacyl-tRNA deacylase (A7NLC3; by sequence model)
- Roseiflexus sp. (strain RS-1): dtd, D-aminoacyl-tRNA deacylase (A5UW19; by sequence model)
- Roseobacter denitrificans (strain ATCC 33942 / OCh 114) (Erythrobacter sp. (strain OCh 114)) (Roseobacter denitrificans): dtd, D-aminoacyl-tRNA deacylase (Q168K5; by sequence model)
- Rubrobacter xylanophilus (strain DSM 9941 / JCM 11954 / NBRC 16129 / PRD-1): dtd, D-aminoacyl-tRNA deacylase (Q1ATQ8; by sequence model)
- Ruegeria pomeroyi (strain ATCC 700808 / DSM 15171 / DSS-3) (Silicibacter pomeroyi): dtd, D-aminoacyl-tRNA deacylase (Q5LP58; by sequence model)
- Ruegeria sp. (strain TM1040) (Silicibacter sp.): dtd, D-aminoacyl-tRNA deacylase (Q1GFL4; by sequence model)
- Ruminiclostridium cellulolyticum (strain ATCC 35319 / DSM 5812 / JCM 6584 / H10) (Clostridium cellulolyticum): dtd, D-aminoacyl-tRNA deacylase (B8I3F5; by sequence model)
- Saccharolobus islandicus (strain L.S.2.15 / Lassen #1) (Sulfolobus islandicus): dtdA, D-aminoacyl-tRNA deacylase (C3MJC8; by sequence model)
- Saccharolobus islandicus (strain M.14.25 / Kamchatka #1) (Sulfolobus islandicus): dtdA, D-aminoacyl-tRNA deacylase (C3MTR0; by sequence model)
- Saccharolobus islandicus (strain M.16.27) (Sulfolobus islandicus): dtdA, D-aminoacyl-tRNA deacylase (C3N0C0; by sequence model)
- Saccharolobus islandicus (strain M.16.4 / Kamchatka #3) (Sulfolobus islandicus): dtdA, D-aminoacyl-tRNA deacylase (C4KJG8; by sequence model)
- Saccharolobus islandicus (strain Y.G.57.14 / Yellowstone #1) (Sulfolobus islandicus): dtdA, D-aminoacyl-tRNA deacylase (C3N7X8; by sequence model)
- Saccharolobus islandicus (strain Y.N.15.51 / Yellowstone #2) (Sulfolobus islandicus): dtdA, D-aminoacyl-tRNA deacylase (C3NJ84; by sequence model)
- Saccharolobus solfataricus (strain ATCC 35092 / DSM 1617 / JCM 11322 / P2) (Sulfolobus solfataricus): dtdA, D-aminoacyl-tRNA deacylase (Q97WI2; by sequence model)
- Saccharomyces cerevisiae (strain ATCC 204508 / S288c) (Baker's yeast): DTD1, D-aminoacyl-tRNA deacylase (Q07648; by similarity)
- Saccharophagus degradans (strain 2-40 / ATCC 43961 / DSM 17024): dtd, D-aminoacyl-tRNA deacylase (Q21NB9; by sequence model)
- Salinibacter ruber (strain DSM 13855 / M31): dtd, D-aminoacyl-tRNA deacylase (Q2S3D4; by sequence model)
- Salmonella agona (strain SL483): dtd, D-aminoacyl-tRNA deacylase (B5F000; by sequence model)
- Salmonella arizonae (strain ATCC BAA-731 / CDC346-86 / RSK2980): dtd, D-aminoacyl-tRNA deacylase (A9MIA3; by sequence model)
- Salmonella choleraesuis (strain SC-B67): dtd, D-aminoacyl-tRNA deacylase (Q57HI8; by sequence model)
- Salmonella dublin (strain CT_02021853): dtd, D-aminoacyl-tRNA deacylase (B5FP17; by sequence model)
- Salmonella enteritidis PT4 (strain P125109): dtd, D-aminoacyl-tRNA deacylase (B5QWW2; by sequence model)
- Salmonella gallinarum (strain 287/91 / NCTC 13346): dtd, D-aminoacyl-tRNA deacylase (B5RFE5; by sequence model)
- Salmonella heidelberg (strain SL476): dtd, D-aminoacyl-tRNA deacylase (B4TBW0; by sequence model)
- Salmonella newport (strain SL254): dtd, D-aminoacyl-tRNA deacylase (B4SZX0; by sequence model)
- Salmonella paratyphi A (strain AKU_12601): dtd, D-aminoacyl-tRNA deacylase (B5BJ27; by sequence model)
- Salmonella paratyphi A (strain ATCC 9150 / SARB42): dtd, D-aminoacyl-tRNA deacylase (Q5PKE2; by sequence model)
- Salmonella paratyphi B (strain ATCC BAA-1250 / SPB7): dtd, D-aminoacyl-tRNA deacylase (A9MZA2; by sequence model)
- Salmonella paratyphi C (strain RKS4594): dtd, D-aminoacyl-tRNA deacylase (C0Q3J4; by sequence model)
- Salmonella schwarzengrund (strain CVM19633): dtd, D-aminoacyl-tRNA deacylase (B4TPN8; by sequence model)
- Salmonella typhi: dtd, D-aminoacyl-tRNA deacylase (P58532; by sequence model)
- Salmonella typhimurium (strain LT2 / SGSC1412 / ATCC 700720): dtd, D-aminoacyl-tRNA deacylase (P58533; by sequence model)
- Schizosaccharomyces pombe (strain 972 / ATCC 24843) (Fission yeast): dtd1, D-aminoacyl-tRNA deacylase (O14274; by similarity)
- Serratia proteamaculans (strain 568): dtd, D-aminoacyl-tRNA deacylase (A8GLH9; by sequence model)
- Shewanella amazonensis (strain ATCC BAA-1098 / SB2B): dtd, D-aminoacyl-tRNA deacylase (A1SB48; by sequence model)
- Shewanella baltica (strain OS155 / ATCC BAA-1091): dtd, D-aminoacyl-tRNA deacylase (A3CZD8; by sequence model)
- Shewanella baltica (strain OS185): dtd, D-aminoacyl-tRNA deacylase (A6WI48; by sequence model)
- Shewanella baltica (strain OS195): dtd, D-aminoacyl-tRNA deacylase (A9KXA7; by sequence model)
- Shewanella baltica (strain OS223): dtd, D-aminoacyl-tRNA deacylase (B8E4B8; by sequence model)
- Shewanella denitrificans (strain OS217 / ATCC BAA-1090 / DSM 15013): dtd, D-aminoacyl-tRNA deacylase (Q12IK4; by sequence model)
- Shewanella frigidimarina (strain NCIMB 400): dtd, D-aminoacyl-tRNA deacylase (Q088X0; by sequence model)
- Shewanella halifaxensis (strain HAW-EB4): dtd, D-aminoacyl-tRNA deacylase (B0TPR8; by sequence model)
- Shewanella loihica (strain ATCC BAA-1088 / PV-4): dtd, D-aminoacyl-tRNA deacylase (A3QIW0; by sequence model)
- Shewanella oneidensis (strain ATCC 700550 / JCM 31522 / CIP 106686 / LMG 19005 / NCIMB 14063 / MR-1): dtd, D-aminoacyl-tRNA deacylase (Q8E988; by sequence model)
- Shewanella pealeana (strain ATCC 700345 / ANG-SQ1): dtd, D-aminoacyl-tRNA deacylase (A8H9H9; by sequence model)
- Shewanella piezotolerans (strain WP3 / JCM 13877): dtd, D-aminoacyl-tRNA deacylase (B8CHJ7; by sequence model)
- Shewanella putrefaciens (strain CN-32 / ATCC BAA-453): dtd, D-aminoacyl-tRNA deacylase (A4Y2G8; by sequence model)
- Shewanella sediminis (strain HAW-EB3): dtd, D-aminoacyl-tRNA deacylase (A8FPZ5; by sequence model)
- Shewanella sp. (strain ANA-3): dtd, D-aminoacyl-tRNA deacylase (A0KRY8; by sequence model)
- Shewanella sp. (strain MR-4): dtd, D-aminoacyl-tRNA deacylase (Q0HNG8; by sequence model)
- Shewanella sp. (strain MR-7): dtd, D-aminoacyl-tRNA deacylase (Q0HQC0; by sequence model)
- Shewanella sp. (strain W3-18-1): dtd, D-aminoacyl-tRNA deacylase (A1REM9; by sequence model)
- Shewanella woodyi (strain ATCC 51908 / MS32): dtd, D-aminoacyl-tRNA deacylase (B1KLY5; by sequence model)
- Shigella boydii serotype 18 (strain CDC 3083-94 / BS512): dtd, D-aminoacyl-tRNA deacylase (B2TVN1; by sequence model)
- Shigella boydii serotype 4 (strain Sb227): dtd, D-aminoacyl-tRNA deacylase (Q31UA6; by sequence model)
- Shigella dysenteriae serotype 1 (strain Sd197): dtd, D-aminoacyl-tRNA deacylase (Q32A57; by sequence model)
- Shigella flexneri: dtd, D-aminoacyl-tRNA deacylase (P0A6M7; by sequence model)
- Shigella flexneri serotype 5b (strain 8401): dtd, Probable D-aminoacyl-tRNA deacylase (Q0SZ73; by sequence model)
- Shigella sonnei (strain Ss046): dtd, D-aminoacyl-tRNA deacylase (Q3YV89; by sequence model)
- Shouchella clausii (strain KSM-K16) (Alkalihalobacillus clausii): dtd, D-aminoacyl-tRNA deacylase (Q5WHP9; by sequence model)
- Sodalis glossinidius (strain morsitans): dtd, D-aminoacyl-tRNA deacylase (Q2NQS5; by sequence model)
- Solibacter usitatus (strain Ellin6076): dtd, D-aminoacyl-tRNA deacylase (Q01RT2; by sequence model)
- Solidesulfovibrio magneticus (strain ATCC 700980 / DSM 13731 / RS-1) (Desulfovibrio magneticus): dtd, D-aminoacyl-tRNA deacylase (C4XMR7; by sequence model)
- Sorangium cellulosum (strain So ce56) (Polyangium cellulosum (strain So ce56)): dtd, D-aminoacyl-tRNA deacylase (A9GKM6; by sequence model)
- Staphylococcus aureus: dtd, D-aminoacyl-tRNA deacylase (P0A028; by sequence model)
- Staphylococcus aureus (strain COL): dtd, D-aminoacyl-tRNA deacylase (Q5HFD0; by sequence model)
- Staphylococcus aureus (strain JH1): dtd, D-aminoacyl-tRNA deacylase (A6U2A1; by sequence model)
- Staphylococcus aureus (strain JH9): dtd, D-aminoacyl-tRNA deacylase (A5ITF7; by sequence model)
- Staphylococcus aureus (strain MRSA252): dtd, D-aminoacyl-tRNA deacylase (Q6GG71; by sequence model)
- Staphylococcus aureus (strain MSSA476): dtd, D-aminoacyl-tRNA deacylase (Q6G8T6; by sequence model)
- Staphylococcus aureus (strain MW2): dtd, D-aminoacyl-tRNA deacylase (P0A027; by sequence model)
- Staphylococcus aureus (strain Mu3 / ATCC 700698): dtd, D-aminoacyl-tRNA deacylase (A7X347; by sequence model)
- Staphylococcus aureus (strain Mu50 / ATCC 700699): dtd, D-aminoacyl-tRNA deacylase (P0A025; by sequence model)
- Staphylococcus aureus (strain N315): dtd, D-aminoacyl-tRNA deacylase (P0A026; by sequence model)
- Staphylococcus aureus (strain NCTC 8325 / PS 47): dtd, D-aminoacyl-tRNA deacylase (Q2FXU2; by sequence model)
- Staphylococcus aureus (strain Newman): dtd, D-aminoacyl-tRNA deacylase (A6QHH5; by sequence model)
- Staphylococcus aureus (strain USA300 / TCH1516): dtd, D-aminoacyl-tRNA deacylase (A8Z2G0; by sequence model)
- Staphylococcus aureus (strain USA300): dtd, D-aminoacyl-tRNA deacylase (Q2FG94; by sequence model)
- Staphylococcus aureus (strain bovine RF122 / ET3-1): dtd, D-aminoacyl-tRNA deacylase (Q2YT97; by sequence model)
- Staphylococcus carnosus (strain TM300): dtd, D-aminoacyl-tRNA deacylase (B9DNG1; by sequence model)
- Staphylococcus epidermidis (strain ATCC 12228 / FDA PCI 1200): dtd, D-aminoacyl-tRNA deacylase (Q8CP01; by sequence model)
- Staphylococcus epidermidis (strain ATCC 35984 / DSM 28319 / BCRC 17069 / CCUG 31568 / BM 3577 / RP62A): dtd, D-aminoacyl-tRNA deacylase (Q5HNR9; by sequence model)
- Staphylococcus haemolyticus (strain JCSC1435): dtd, D-aminoacyl-tRNA deacylase (Q4L6X8; by sequence model)
- Staphylococcus saprophyticus subsp. saprophyticus (strain ATCC 15305 / DSM 20229 / NCIMB 8711 / NCTC 7292 / S-41): dtd, D-aminoacyl-tRNA deacylase (Q49Y71; by sequence model)
- Staphylothermus marinus (strain ATCC 43588 / DSM 3639 / JCM 9404 / F1): dtdA, D-aminoacyl-tRNA deacylase (A3DLP6; by sequence model)
- Stenotrophomonas maltophilia (strain K279a): dtd, D-aminoacyl-tRNA deacylase (B2FIQ2; by sequence model)
- Stenotrophomonas maltophilia (strain R551-3): dtd, D-aminoacyl-tRNA deacylase (B4SKG5; by sequence model)
- Streptococcus agalactiae serotype III (strain NEM316): dtd, D-aminoacyl-tRNA deacylase (P63997; by sequence model)
- Streptococcus agalactiae serotype Ia (strain ATCC 27591 / A909 / CDC SS700): dtd, D-aminoacyl-tRNA deacylase (Q3JZ09; by sequence model)
- Streptococcus agalactiae serotype V (strain ATCC BAA-611 / 2603 V/R): dtd, D-aminoacyl-tRNA deacylase (P63998; by sequence model)
- Streptococcus dysgalactiae subsp. equisimilis (Streptococcus equisimilis): dtd, D-aminoacyl-tRNA deacylase (Q54088; by sequence model)
- Streptococcus equi subsp. equi (strain 4047): dtd, D-aminoacyl-tRNA deacylase (C0M9F6; by sequence model)
- Streptococcus equi subsp. zooepidemicus (strain H70): dtd, D-aminoacyl-tRNA deacylase (C0MF91; by sequence model)
- Streptococcus equi subsp. zooepidemicus (strain MGCS10565): dtd, D-aminoacyl-tRNA deacylase (B4U592; by sequence model)
- Streptococcus gordonii (strain Challis / ATCC 35105 / BCRC 15272 / CH1 / DL1 / V288): dtd, D-aminoacyl-tRNA deacylase (A8AZ80; by sequence model)
- Streptococcus mutans serotype c (strain ATCC 700610 / UA159): dtd, D-aminoacyl-tRNA deacylase (Q8DS08; by sequence model)
- Streptococcus pneumoniae (strain 70585): dtd, D-aminoacyl-tRNA deacylase (C1C8N4; by sequence model)
- Streptococcus pneumoniae (strain ATCC 700669 / Spain 23F-1): dtd, D-aminoacyl-tRNA deacylase (B8ZM41; by sequence model)
- Streptococcus pneumoniae (strain ATCC BAA-255 / R6): dtd, D-aminoacyl-tRNA deacylase (Q8DNX2; by sequence model)
- Streptococcus pneumoniae (strain CGSP14): dtd, D-aminoacyl-tRNA deacylase (B2IRP8; by sequence model)
- Streptococcus pneumoniae (strain Hungary19A-6): dtd, D-aminoacyl-tRNA deacylase (B1I710; by sequence model)
- Streptococcus pneumoniae (strain JJA): dtd, D-aminoacyl-tRNA deacylase (C1CFL4; by sequence model)
- Streptococcus pneumoniae (strain P1031): dtd, D-aminoacyl-tRNA deacylase (C1CLY4; by sequence model)
- Streptococcus pneumoniae (strain Taiwan19F-14): dtd, D-aminoacyl-tRNA deacylase (C1CSR0; by sequence model)
- Streptococcus pneumoniae serotype 19F (strain G54): dtd, D-aminoacyl-tRNA deacylase (B5E6S0; by sequence model)
- Streptococcus pneumoniae serotype 2 (strain D39 / NCTC 7466): dtd, D-aminoacyl-tRNA deacylase (Q04JC5; by sequence model)
- Streptococcus pneumoniae serotype 4 (strain ATCC BAA-334 / TIGR4): dtd, D-aminoacyl-tRNA deacylase (Q97PH3; by sequence model)
- Streptococcus pyogenes serotype M1: dtd, D-aminoacyl-tRNA deacylase (P63999; by sequence model)
- Streptococcus pyogenes serotype M12 (strain MGAS9429): dtd, D-aminoacyl-tRNA deacylase (Q1JJU8; by sequence model)
- Streptococcus pyogenes serotype M18 (strain MGAS8232): dtd, D-aminoacyl-tRNA deacylase (P64001; by sequence model)
- Streptococcus pyogenes serotype M2 (strain MGAS10270): dtd, D-aminoacyl-tRNA deacylase (Q1JEU0; by sequence model)
- Streptococcus pyogenes serotype M28 (strain MGAS6180): dtd, D-aminoacyl-tRNA deacylase (Q48R77; by sequence model)
- Streptococcus pyogenes serotype M3 (strain ATCC BAA-595 / MGAS315): dtd, D-aminoacyl-tRNA deacylase (P0DA80; by sequence model)
- Streptococcus pyogenes serotype M3 (strain SSI-1): dtd, D-aminoacyl-tRNA deacylase (P0DA81; by sequence model)
- Streptococcus pyogenes serotype M4 (strain MGAS10750): dtd, D-aminoacyl-tRNA deacylase (Q1J4K7; by sequence model)
- Streptococcus pyogenes serotype M49 (strain NZ131): dtd, D-aminoacyl-tRNA deacylase (B5XIM6; by sequence model)
- Streptococcus pyogenes serotype M5 (strain Manfredo): dtd, D-aminoacyl-tRNA deacylase (A2RGJ5; by sequence model)
- Streptococcus pyogenes serotype M6 (strain ATCC BAA-946 / MGAS10394): dtd, D-aminoacyl-tRNA deacylase (Q5X9T5; by sequence model)
- Streptococcus sanguinis (strain SK36): dtd, D-aminoacyl-tRNA deacylase (A3CKK5; by sequence model)
- Streptococcus suis (strain 05ZYH33): dtd, D-aminoacyl-tRNA deacylase (A4VY70; by sequence model)
- Streptococcus suis (strain 98HAH33): dtd, D-aminoacyl-tRNA deacylase (A4W4G5; by sequence model)
- Streptococcus thermophilus (strain ATCC BAA-250 / LMG 18311): dtd, D-aminoacyl-tRNA deacylase (Q5M6B2; by sequence model)
- Streptococcus thermophilus (strain ATCC BAA-491 / LMD-9): dtd, D-aminoacyl-tRNA deacylase (Q03MP9; by sequence model)
- Streptococcus thermophilus (strain CNRZ 1066): dtd, D-aminoacyl-tRNA deacylase (Q5M1S1; by sequence model)
- Streptococcus uberis (strain ATCC BAA-854 / 0140J): dtd, D-aminoacyl-tRNA deacylase (B9DTB9; by sequence model)
- Streptomyces avermitilis (strain ATCC 31267 / DSM 46492 / JCM 5070 / NBRC 14893 / NCIMB 12804 / NRRL 8165 / MA-4680): dtd, D-aminoacyl-tRNA deacylase (Q82G71; by sequence model)
- Streptomyces coelicolor (strain ATCC BAA-471 / A3(2) / M145): dtd, D-aminoacyl-tRNA deacylase (Q9K4F6; by sequence model)
- Streptomyces griseus: dtd, D-aminoacyl-tRNA deacylase (Q54235; by sequence model)
- Streptomyces griseus subsp. griseus (strain JCM 4626 / CBS 651.72 / NBRC 13350 / KCC S-0626 / ISP 5235): dtd, D-aminoacyl-tRNA deacylase (B1VS48; by sequence model)
- Stutzerimonas stutzeri (strain A1501) (Pseudomonas stutzeri): dtd, D-aminoacyl-tRNA deacylase (A4VGD5; by sequence model)
- Sulfolobus acidocaldarius (strain ATCC 33909 / DSM 639 / JCM 8929 / NBRC 15157 / NCIMB 11770): dtdA, D-aminoacyl-tRNA deacylase (Q4JCK7; by sequence model)
- Sulfurihydrogenibium sp. (strain YO3AOP1): dtd, D-aminoacyl-tRNA deacylase (B2V7S8; by sequence model)
- Sulfurisphaera tokodaii (strain DSM 16993 / JCM 10545 / NBRC 100140 / 7) (Sulfolobus tokodaii): dtdA, D-aminoacyl-tRNA deacylase (Q96YQ2; by sequence model)
- Symbiobacterium thermophilum (strain DSM 24528 / JCM 14929 / IAM 14863 / T): dtd, D-aminoacyl-tRNA deacylase (Q67LN1; by sequence model)
- Syntrophobacter fumaroxidans (strain DSM 10017 / MPOB): dtd, D-aminoacyl-tRNA deacylase (A0LL48; by sequence model)
- Syntrophomonas wolfei subsp. wolfei (strain DSM 2245B / Goettingen): dtd, D-aminoacyl-tRNA deacylase (Q0AYS6; by sequence model)
- Syntrophotalea carbinolica (strain DSM 2380 / NBRC 103641 / GraBd1) (Pelobacter carbinolicus): dtd, D-aminoacyl-tRNA deacylase (Q3A002; by sequence model)
- Syntrophus aciditrophicus (strain SB): dtd, D-aminoacyl-tRNA deacylase (Q2LTS7; by sequence model)
- Teredinibacter turnerae (strain ATCC 39867 / T7901): dtd, D-aminoacyl-tRNA deacylase (C5BPU7; by sequence model)
- Thermoanaerobacter pseudethanolicus (strain ATCC 33223 / 39E) (Clostridium thermohydrosulfuricum): dtd, D-aminoacyl-tRNA deacylase (B0K971; by sequence model)
- Thermoanaerobacter sp. (strain X514): dtd, D-aminoacyl-tRNA deacylase (B0K0N1; by sequence model)
- Thermobifida fusca (strain YX): dtd, D-aminoacyl-tRNA deacylase (Q47KR7; by sequence model)
- Thermococcus gammatolerans (strain DSM 15229 / JCM 11827 / EJ3): dtdA, D-aminoacyl-tRNA deacylase (C5A422; by sequence model)
- Thermococcus kodakarensis (strain ATCC BAA-918 / JCM 12380 / KOD1) (Pyrococcus kodakaraensis (strain KOD1)): dtdA, D-aminoacyl-tRNA deacylase (Q5JH30; by sequence model)
- Thermococcus onnurineus (strain NA1): dtdA, D-aminoacyl-tRNA deacylase (B6YSX3; by sequence model)
- Thermodesulfovibrio yellowstonii (strain ATCC 51303 / DSM 11347 / YP87): dtd, D-aminoacyl-tRNA deacylase (B5YJ89; by sequence model)
- Thermomicrobium roseum (strain ATCC 27502 / DSM 5159 / P-2): dtd, D-aminoacyl-tRNA deacylase (B9L111; by sequence model)
- Thermoplasma acidophilum (strain ATCC 25905 / DSM 1728 / JCM 9062 / NBRC 15155 / AMRC-C165): dtdA, D-aminoacyl-tRNA deacylase (Q9HM47; by sequence model)
- Thermoplasma volcanium (strain ATCC 51530 / DSM 4299 / JCM 9571 / NBRC 15438 / GSS1): dtdA, D-aminoacyl-tRNA deacylase (Q97CM5; by sequence model)
- Thermosipho africanus (strain TCF52B): dtd, D-aminoacyl-tRNA deacylase (B7IDL6; by sequence model)
- Thermosipho melanesiensis (strain DSM 12029 / CIP 104789 / BI429): dtd, D-aminoacyl-tRNA deacylase (A6LML3; by sequence model)
- Thermotoga maritima (strain ATCC 43589 / DSM 3109 / JCM 10099 / NBRC 100826 / MSB8): dtd, D-aminoacyl-tRNA deacylase (Q9WZI9; by sequence model)
- Thermotoga neapolitana (strain ATCC 49049 / DSM 4359 / NBRC 107923 / NS-E): dtd, D-aminoacyl-tRNA deacylase (B9KAP7; by sequence model)
- Thermotoga petrophila (strain ATCC BAA-488 / DSM 13995 / JCM 10881 / RKU-1): dtd, D-aminoacyl-tRNA deacylase (A5IJ55; by sequence model)
- Thermotoga sp. (strain RQ2): dtd, D-aminoacyl-tRNA deacylase (B1L7X6; by sequence model)
- Thermus aquaticus: dtd, D-aminoacyl-tRNA deacylase (Q9KH11; by sequence model)
- Thermus thermophilus (strain ATCC 27634 / DSM 579 / HB8): dtd, D-aminoacyl-tRNA deacylase (Q5SJQ9; by sequence model)
- Thermus thermophilus (strain ATCC BAA-163 / DSM 7039 / HB27): dtd, D-aminoacyl-tRNA deacylase (Q72K35; by sequence model)
- Thioalkalivibrio sulfidiphilus (strain HL-EbGR7): dtd, D-aminoacyl-tRNA deacylase (B8GU25; by sequence model)
- Tolumonas auensis (strain DSM 9187 / NBRC 110442 / TA 4): dtd, D-aminoacyl-tRNA deacylase (C4L8J8; by sequence model)
- Trichlorobacter lovleyi (strain ATCC BAA-1151 / DSM 17278 / SZ) (Geobacter lovleyi): dtd, D-aminoacyl-tRNA deacylase (B3E9B8; by sequence model)
- Trichodesmium erythraeum (strain IMS101): dtd, D-aminoacyl-tRNA deacylase (Q119C3; by sequence model)
- Variovorax paradoxus (strain S110): dtd, D-aminoacyl-tRNA deacylase (C5CM14; by sequence model)
- Vibrio atlanticus (strain LGP32) (Vibrio splendidus (strain Mel32)): dtd, D-aminoacyl-tRNA deacylase (B7VHE8; by sequence model)
- Vibrio cholerae serotype O1 (strain ATCC 39315 / El Tor Inaba N16961): dtd, D-aminoacyl-tRNA deacylase (Q9KNJ7; by sequence model)
- Vibrio cholerae serotype O1 (strain ATCC 39541 / Classical Ogawa 395 / O395): dtd, D-aminoacyl-tRNA deacylase (A5F4Q7; by sequence model)
- Vibrio cholerae serotype O1 (strain M66-2): dtd, D-aminoacyl-tRNA deacylase (C3LSG8; by sequence model)
- Vibrio parahaemolyticus serotype O3:K6 (strain RIMD 2210633): dtd, D-aminoacyl-tRNA deacylase (Q87TE4; by sequence model)
- Vibrio vulnificus (strain CMCP6): dtd, D-aminoacyl-tRNA deacylase (Q8DDS3; by sequence model)
- Vibrio vulnificus (strain YJ016): dtd, D-aminoacyl-tRNA deacylase (Q7MQ06; by sequence model)
- Xanthomonas campestris pv. campestris (strain 8004): dtd, D-aminoacyl-tRNA deacylase (Q4UQ26; by sequence model)
- Xanthomonas campestris pv. campestris (strain ATCC 33913 / DSM 3586 / NCPPB 528 / LMG 568 / P 25): dtd, D-aminoacyl-tRNA deacylase (Q8P4H1; by sequence model)
- Xanthomonas citri pv. citri (strain 306): dtd, D-aminoacyl-tRNA deacylase (Q8PG32; by sequence model)
- Xanthomonas euvesicatoria pv. vesicatoria (strain 85-10) (Xanthomonas campestris pv. vesicatoria): dtd, D-aminoacyl-tRNA deacylase (Q3BNL9; by sequence model)
- Xanthomonas oryzae pv. oryzae (strain KACC10331 / KXO85): dtd, D-aminoacyl-tRNA deacylase (Q5H5B9; by sequence model)
- Xanthomonas oryzae pv. oryzae (strain MAFF 311018): dtd, D-aminoacyl-tRNA deacylase (Q2P814; by sequence model)
- Yarrowia lipolytica (strain CLIB 122 / E 150) (Yeast) (Candida lipolytica): DTD1, D-aminoacyl-tRNA deacylase (Q6C7S6; by similarity)
- Yersinia enterocolitica serotype O:8 / biotype 1B (strain NCTC 13174 / 8081): dtd, D-aminoacyl-tRNA deacylase (A1JHU4; by sequence model)
- Yersinia pestis: dtd, D-aminoacyl-tRNA deacylase (P58534; by sequence model)
- Yersinia pestis (strain Pestoides F): dtd, D-aminoacyl-tRNA deacylase (A4TSF7; by sequence model)
- Yersinia pestis bv. Antiqua (strain Angola): dtd, D-aminoacyl-tRNA deacylase (A9R655; by sequence model)
- Yersinia pestis bv. Antiqua (strain Antiqua): dtd, D-aminoacyl-tRNA deacylase (Q1C247; by sequence model)
- Yersinia pestis bv. Antiqua (strain Nepal516): dtd, D-aminoacyl-tRNA deacylase (Q1CN42; by sequence model)
- Yersinia pseudotuberculosis serotype I (strain IP32953): dtd, D-aminoacyl-tRNA deacylase (Q66GF4; by sequence model)
- Yersinia pseudotuberculosis serotype IB (strain PB1/+): dtd, D-aminoacyl-tRNA deacylase (B2JYL4; by sequence model)
- Yersinia pseudotuberculosis serotype O:1b (strain IP 31758): dtd, D-aminoacyl-tRNA deacylase (A7FCQ4; by sequence model)
- Yersinia pseudotuberculosis serotype O:3 (strain YPIII): dtd, D-aminoacyl-tRNA deacylase (B1JR03; by sequence model)

Literature: PMID:28362257, PMID:40274265
